Sunepitron hydrochloride (USAN)
KEGG drug D02569

[Properties]
Formula: C17H23N5O2. HCl
Exact mass: 365.1619
Mol weight: 365.86

[Efficacy]
Antianxiety, Antidepressant

[Targets]
HTR1A
ADRA2

[Pathways of the targets]
Neuroactive ligand-receptor interaction (hsa04080)
Serotonergic synapse (hsa04726)

[Class]
Cardiovascular agent
DG01466  Adrenergic receptor antagonist
DG01465  alpha-Adrenergic receptor antagonist
DG01460  alpha2-Adrenergic receptor antagonist
Neuropsychiatric agent
DG01483  5-HT1A-receptor agonist

[Classification]
Drug groups > Cardiovascular agent > DG01466  Adrenergic receptor antagonist > DG01465  alpha-Adrenergic receptor antagonist > DG01460  alpha2-Adrenergic receptor antagonist
Drug groups > Neuropsychiatric agent > DG01483  5-HT1A-receptor agonist
Target-based classification of drugs > G Protein-coupled receptors > Rhodopsin family > Adrenaline > ADRA2
Target-based classification of drugs > G Protein-coupled receptors > Rhodopsin family > Serotonin > HTR1A

[Cross-references]
CAS: 148408-65-5
PubChem: 17396740
LigandBox: D02569
